mmu-miR-1957a
Mus musculus, miRTarBase

Content: experimentally tested microRNA to target interactions; genes are those of the organism named

Weak evidence from HITS-CLIP, PMID 21258322 (3):
Ly6g6d, Pin1, Pla2r1

Weak evidence from HITS-CLIP, PMID 23142080 (1):
Tbc1d24

Weak evidence from HITS-CLIP, PMID 25083871 (2):
- Il18r1 (interleukin 18 receptor 1)
- Sorcs1 (sortilin-related VPS10 domain containing receptor 1)
